A compound

[Properties]
  Formula: C23H22ClF3O2
  Exact mass: 422.1260
  Mol weight: 422.86

[Classification]
  Pesticides > Pesticides > Insecticides > Pyrethroid insecticides

Name of this compound: Bifenthrin
KEGG compound C10980

[Cross-references]
  CAS: 82657-04-3
  PubChem: 13163
  ChEBI: 3093
  J-GLOBAL: J391.469K
